Putative histone-lysine N-methyltransferase PRDM6 (gene PRDM6, UniProt Q9NQX0, HMDBP11896, locus 5q23.2); also called PR domain zinc finger protein 6, PR domain-containing protein 6

Organism: Homo sapiens
EC: 2.1.1.361
Specific function: Putative histone methyltransferase that acts as a transcriptional repressor of smooth muscle gene expression. Promotes the transition from differentiated to proliferative smooth muscle by suppressing differentiation and maintaining the proliferative potential of vascular smooth muscle cells. Also plays a role in endothelial cells by inhibiting endothelial cell proliferation, survival and differentiation. It is unclear whether it has histone methyltransferase activity in vivo. According to some authors, it does not act as a histone methyltransferase by itself and represses transcription by recruiting EHMT2/G9a. According to others, it possesses histone methyltransferase activity when associated with other proteins and specifically methylates 'Lys-20' of histone H4 in vitro. 'Lys-20' methylation represents a specific tag for epigenetic transcriptional repression (By similarity).

Reactions
S-Adenosylmethionine + L-lysine-[histone] = S-Adenosylhomocysteine + N(6)-methyl-L-lysine-[histone] (experimental data)

Associated metabolites
S-Adenosylmethionine; S-Adenosylhomocysteine

Gene Ontology
Biological process: neurogenesis; histone lysine methylation; negative regulation of transcription, DNA-dependent; negative regulation of smooth muscle cell differentiation; transcription, DNA-dependent
Cellular component: nucleus
Molecular function: histone-lysine N-methyltransferase activity; nucleic acid binding; zinc ion binding; metal ion binding